ZNF22 (Homo sapiens): relations recorded in Comparative Toxicogenomics Database
Gene-to-gene relations here were derived automatically, often by joining two papers through a shared chemical. They need not mean that one gene acts on the other.

ZNF22 has its expression controlled by NOG [PMID 27188386]; TGFB1 [PMID 30165855].
ZNF22 is affected by 17beta-estradiol [PMID 30165855]; 2-methylcholine [PMID 21179406]; 4,4'-sulfonyldiphenol [PMID 34979203]; 5-aza-2'-deoxycytidine [PMID 19559774]; FR900359 [PMID 37730182]; Gold [PMID 25523186]; Resveratrol [PMID 23557933]; T-2 toxin [PMID 31863870]; all-trans-retinoic acid [PMID 21934132, 33167477]; aristolochic acid A [PMID 33212167]; benzo[a]pyrene [PMID 27901495]; butan-1-ol [PMID 29432896]; cadmium atom [PMID 35301059]; cisplatin [PMID 27392435]; copper(II) sulfate [PMID 19549813]; cyclosporin A [PMID 25562108]; dorsomorphin [PMID 27188386]; doxorubicin [PMID 16404146]; ethanol [PMID 29432896]; indometacin [PMID 24737281]; methyl methanesulfonate [PMID 23649840]; mifepristone [PMID 17584828]; nickel sulfate [PMID 22714537]; paracetamol [PMID 22230336]; perfluorononanoic acid [PMID 32588087].
ZNF22 is affected by sunitinib [PMID 31533062]; trichostatin A [PMID 26272509, 27188386]; urethane [PMID 28818685]; valproic acid [PMID 23179753, 25979313, 27188386, 29154799].